A biochemical reaction

Equation:
L-Proline + Quinone <=> (S)-1-Pyrroline-5-carboxylate + Hydroquinone

Compounds:
* L-Proline (C00148, C5H9NO2)
* (S)-1-Pyrroline-5-carboxylate (C03912, C5H7NO2)
* Quinone (C15602)
* Hydroquinone (C15603)

Substrate-product pairs:
* L-Proline / (S)-1-Pyrroline-5-carboxylate (RC00083)

Pathways:
* Arginine and proline metabolism (map00330)
* Metabolic pathways (map01100)
* Biosynthesis of secondary metabolites (map01110)

Modules:
* Proline degradation, proline => glutamate (M00970)
* Proline metabolism (M00972)

This reaction is L-proline:quinone oxidoreductase.
KEGG reaction R01253

Enzymes:
* 1.5.99.9 Transferred to (EC 1.5.5.2)

Orthologs:
* proline dehydrogenase (PRODH, fadM, K00318): human PRODH; budding yeast PUT1; Arabidopsis ERD5, AT5G38710
* RHH-type transcriptional regulator, proline utilization regulon repressor / proline dehydrogenase / delta 1-pyrroline-5-carboxylate dehydrogenase (putA, K13821): E. coli putA

Cross-references:
* RHEA: 23787
